Dehydroascorbic Acid
Rattus norvegicus, Comparative Toxicogenomics Database, MeSH D003683

Interactions in context:
- Dehydroascorbic Acid inhibits the reaction [Blood Glucose affects the expression of IL1B protein] (PMID 15737438)
- Dehydroascorbic Acid inhibits the reaction [Blood Glucose affects the expression of PTGS2 protein] (PMID 15737438)
- SLC2A1 protein affects the transport of Dehydroascorbic Acid (PMID 15590689)
- SLC2A8 protein results in increased uptake of Dehydroascorbic Acid (PMID 23396969)

Effects on cell and tissue processes:
- [bis(2-ethylhexyl) 2,3,4,5-tetrabromophthalate affects cellular metabolic process] which results in decreased abundance of Dehydroascorbic Acid, in Serum (PMID 38969211)
